PARVA (parvin, alpha)
Signalling relations curated in SPIKE. Organism: Homo sapiens.

Interacts with: DHX36 (Y2H) [PMID 17145710, 17353931]; MON1A (IP) [PMID 16713569]; ILK (IP) [PMID 16189514]